Transport systems of one family in the Transporter Classification Database (Nonribosomally synthesized porters).

Transferrin receptor protein 1, TFR1, of 760 aas.
Example: TFR1 of Homo sapiens
Substrates: peptide, drug
Protein: TFRC (P02786) - Transferrin receptor protein 1 - Homo sapiens (Human) - 1 TMS - Secreted
Structures: 1CX8, 1DE4, 1SUV, 2NSU, 3KAS, 3S9L, 3S9M, 3S9N, 6D03, 6D04, 6D05, 6GSR, 6H5I, 6OKD, 6W3H, 6Y76

Transferrin receptor protein 2,TFR2, of 801 aas.
Example: TFR2 of Homo sapiens
Substrates: peptide, drug
Protein: TFR2 (Q9UP52) - Transferrin receptor protein 2 - Homo sapiens (Human) - 1 TMS - Cytoplasm

Substrates: peptide, drug

The entry described above is The Trasferrin-mediated Heptapeptide-decorated Nanodrug (THN) Family (TC 2.B.93).